Complex: CRL3 E3 ubiquitin ligase complex, KLHL40 variant
Organism: Homo sapiens
Complex Portal accession: CPX-8261
Also called: BCR E3 ubiquitin ligase complex, KLHL40 variant; CRL3-KLHL40 complex; BCR E3 ubiquitin ligase complex, KBTBD5 variant
Assembly: Heterohexamer

E3 ubiquitin ligase which catalyzes the transfer of ubiquitin from an E2 enzyme to a substrate bound to a substrate receptor by promoting the formation of an isopeptide bond between the Ub carboxy-terminus and specific lysine side chains on the substrate. CRL3-KLHL40 target proteins include the transcription factor TFDP1 (Q14186) thus playing a role in skeletal muscle myogenesis. It may also ubiquitinate the GTP-binding protein SAR1A (Q9NR31), regulating membrane tubulation and the trafficking of collagen.

Properties: The cullin protein (CUL3) acts as an assembly factor that provides a scaffold for assembly of a RING box-domain protein (RBX1) and a BTB (Bric-a-brac, Tramtrack, and Broad) domain-containing proteins as substrate receptor. The BTB adaptor domain dimerizes and recruits two CUL3 subunits into the CRL3 complex via an 8 amino acid N-terminal extension sequence of CUL3 which enables binding to the 3-box, a two-helix extension of the BTB domain, in a hydrophobic groove centrally located between the BTB and BACK domains of the adaptor. The BTB-containing proteins typically host a second protein-protein interaction domain, so that a single subunit functions as both adaptor and substrate-recognition module.

Gene Ontology: Cul3-RING ubiquitin ligase complex (GO:0031463); proteasome-mediated ubiquitin-dependent protein catabolic process (GO:0043161); ubiquitin protein ligase activity (GO:0061630); ubiquitin binding (GO:0043130)

Components:
RBX1 (E3 ubiquitin-protein ligase RBX1, UniProt P62877), 2 copies
CUL3 (Cullin-3, UniProt Q13618), 2 copies
KLHL40 (Kelch-like protein 40, UniProt Q2TBA0), 2 copies

EC: 2.3.2.32
Reactome: R-HSA-976101
Evidence: biological system reconstruction evidence based on inference from background scientific knowledge used in manual assertion (ECO:0005547)
References: PMID 37432316, PMID 24959344, PMID 29249570, PMID 25940086